Estradiol and Tamoxifen Induce Cell Migration through GPR30 and Activation of Focal Adhesion Kinase (FAK) in Endometrial Cancers with Low or without Nuclear Estrogen Receptor A (ERA)
Estradiol and Tamoxifen Induce Cell Migration through GPR30 and Activation of Focal Adhesion Kinase (FAK) in Endometrial Cancers with Low or without Nuclear Estrogen Receptor α (ERα). Chia-Lung Tsai, et al. PLoS One. 2013;8(9):e72999. PMC3767783, F6

Our current model of activation of the GPR30-EGFR-PI3K-ERK-FAK pathway by E2, G1 and OHT.
